Curated chemical-gene interactions, Comparative Toxicogenomics Database
Organism: Mus musculus

The compound results in increased activity of protein mutant form:
- Nr1i3 (PMID 21778469)

Effects on cell and tissue processes:
- the compound analog results in increased negative regulation of cell population proliferation, in RAW 264.7 Cells (PMID 35489549)

Compound: Triazoles (MeSH D014230)
